4 reactions in ModelSEED biochemistry, ordered through shared intermediates.

1. RXN-7224.c (rxn24262): NADP + (+-)-Dalbergioidin <=> NADPH + 2 H+ + 2'-Hydroxygenistein. EC 1.3.1.51
2. RXN-7226.c (rxn24264): DMAPP + 2'-Hydroxygenistein => PPi + 2,3-dehydrokievitone. EC 2.5.1.1
3. RXN-7227.c (rxn24265): NADPH + 2 H+ + 2,3-dehydrokievitone <=> NADP + Kievitone
4. RXN-7225.c (rxn24263): DMAPP + (+-)-Dalbergioidin => PPi + Kievitone

These steps belong to the MetaCyc pathway kievitone biosynthesis.
Classes: Isoflavonoid Phytoalexin Biosynthesis; Isoflavonoid Biosynthesis; Phytoalexin Biosynthesis; Flavonoid Biosynthesis; Phenylpropanoid Derivative Biosynthesis; Secondary Metabolite Biosynthesis
Contained in: superpathway of isoflavonoids (via naringenin)